EC 2.4.1.390: 4,3-alpha-glucanotransferase

Reaction catalysed:
- formation of a mixed (1->4)/(1->3)-alpha-D-glucan from (1->4)-alpha-D-glucans
Comments:
- The enzyme, characterized from the bacterium Lactobacillus fermentum NCC 2970, possesses hydrolysis and transglycosylase activities on malto-oligosaccharides with a degree of polymerization of at least 6, as well as polymers such as amylose, potato starch, and amylopectin.
- The enzyme, which belongs to glycoside hydrolase 70 (GH70) family, attaches the glucosyl residues by alpha(1->3) linkages in both linear and branched orientations.
- While capable of forming large polymers, the enzyme produces mainly oligosaccharides in vitro.
Class: Transferases (EC 2.-.-.-) > Glycosyltransferases (EC 2.4.-.-) > Hexosyltransferases (EC 2.4.1.-)
